A lipid-related gene of Drosophila melanogaster (LIPID MAPS Proteome Database).

KEGG pathways: Citrate cycle (TCA cycle); Metabolic pathways
Reactome pathways: ChREBP activates metabolic gene expression; Fatty acid, triacylglycerol, and ketone body metabolism; Fatty Acyl-CoA Biosynthesis; Integration of energy metabolism; Metabolism; Metabolism of lipids and lipoproteins; Triglyceride Biosynthesis
GO function: ATP binding (IEA); ATP citrate synthase activity (ISS); cofactor binding (IEA); lyase activity (IEA); succinate-CoA ligase (ADP-forming) activity (IEA)
GO process: cellular carbohydrate metabolic process (IEA)
GO component: cytoplasm (IEA); lipid particle (IDA)
Domains: ATP-citrate lyase/succinyl-CoA ligase; ATP-citrate lyase/succinyl-CoA ligase, active site; ATP-citrate synthase; ATP-grasp fold, subdomain 2; ATP-grasp fold, succinyl-CoA synthetase-type; Citrate synthase-like; Citrate synthase-like, core; Citrate synthase-like, large alpha subdomain; Citrate synthase-like, small alpha subdomain; CoA-binding; NAD(P)-binding domain; Succinyl-CoA ligase, alpha subunit; Succinyl-CoA synthetase, beta subunit, conserved site; Succinyl-CoA synthetase-like

This is ATPCL, ATP citrate lyase (Drosophila melanogaster).